Effect of tetracyclines on the NFKB transcription factor pathway
Tetracycline and viruses: a possible treatment for COVID-19?. Jesús A. Mosquera-Sulbaran, et al. Arch Virol. 2020 Nov 2 :1-7. PMC7604546, F2

Effect of tetracyclines on the NF-κB transcription factor pathway. Minocycline (Min) and doxycycline (Dox) are capable of inhibiting the NF-κB pathway, acting on different points of this activation by inhibiting IκBα (IKK) activation, IκBα phosphorylation, degradation and p65, and nuclear translocation of NF-κB, leading to a decreased pro-inflammatory immune response
